Pathway figure: Distinct Metabolic Signature of Human Bladder Cancer Cells Carrying an Impaired Fanconi Anemia Tumor Suppressor Signaling Pathway
Paper: Distinct Metabolic Signature of Human Bladder Cancer Cells Carrying an Impaired Fanconi Anemia Tumor Suppressor Signaling Pathway. Jayabal Panneerselvam, et al. J Proteome Res. ;15(4):1333-1341. PMC4874490, F5

Caption: Most significantly differential network between cellular proliferation and cell death. 8 metabolites (2-oxoglutaric acid, D-pantothenic acid, L-aspartic acid, L-methionine, L-phenylalanine, L-threonine, L-valine and oleic acid), resulting from cellular proliferation are significantly altered between BC cells with or without an intact FA pathway. 5 metabolites (L-alanine, L-methionine, L-phenylalanine, L-tryptophan and L-threonine) which are the end-products of the reduced activity in cell death. Amongst the amino acid intermediates, methionine, phenylalanine and threonine were involved in both activities of promoted cell proliferation and inhibited cell death (Red line means activation and blue line means inhibition).
